Type: protein
Organism: Homo sapiens

Targets:
- [this protein] up-regulates the quantity of NADP(3-) (small molecule) by chemical modification. PMID 18479707
- [this protein] up-regulates the quantity of decanoyl-CoA (small molecule) by chemical modification. PMID 18479707
- [this protein] down-regulates the quantity of NADPH(4-) (small molecule) by chemical modification. PMID 18479707
- [this protein] down-regulates the quantity of trans-dec-2-enoyl-CoA (small molecule) by chemical modification. PMID 18479707

Regulator: MECR
Identifier: Q9BV79
Protein name: Enoyl-[acyl-carrier-protein] reductase, mitochondrial